Category: Vascular System Injuries
Organism: Homo sapiens
Source: DisGeNet, disease

Members (9):
ACE, AGTR2, ATP7A, BDKRB1, BDKRB2, HMOX1, NFE2L2, SPP1, TNF